Regulon: PrpR regulon
Organism: Geobacter metallireducens GS-15
Source: RegPrecise 3
Regulator type: Transcription factor
Regulation mode: repressor
Size: 5 genes in 1 operons
Method: comparative genomics reconstruction; positions are relative to the first gene's start codon
Biological process: Methylcitrate utilization
Effector: 2-methylcitrate
Regulator family: GntR/Others
Regulator locus tag: Gmet_1121
Regulog: PrpR - Desulfuromonadales

Regulated operons:
Operon prpR-prpB-prpD-prpC-ach
  Sites: AGTGTCGACACT at -85 (score 4.8); GGTGTCGACAAA at -12 (score 4.1)
  prpR (Gmet_1121): Propionate catabolism transcriptional regulator, GntR family
  prpB (Gmet_1122): Methylisocitrate lyase (EC 4.1.3.30)
  prpD (Gmet_1123): 2-methylcitrate dehydratase (EC 4.2.1.79)
  prpC (Gmet_1124): 2-methylcitrate synthase (EC 2.3.3.5)
  ach (Gmet_1125): Acetyl-CoA hydrolase (EC 3.1.2.1)
